Eukaryotic transcription initiation
Bos taurus pathway, WikiPathways WP1066
This pathway was inferred from Homo sapiens pathway WP405 with a 97.0% conversion rate.
Classified as: RNA polymerase I transcription initiation pathway; RNA polymerase II transcription initiation pathway; RNA polymerase III transcription initiation pathway

In eukaryotes, RNA polymerase, and therefore the initiation of transcription, requires the presence of a core promoter sequence in the DNA. RNA polymerase is able to bind to core promoters in the presence of various specific transcription factors. The most common type of core promoter in eukaryotes is a short DNA sequence known as a TATA box. The TATA box, as a core promoter, is the binding site for a transcription factor known as TATA binding protein (TBP), which is itself a subunit of another transcription factor, called Transcription Factor II D (TFIID). After TFIID binds to the TATA box via the TBP, five more transcription factors and RNA polymerase combine around the TATA box in a series of stages to form a preinitiation complex. One transcription factor, DNA helicase, has helicase activity and so is involved in the separating of opposing strands of double-stranded DNA to provide access to a single-stranded DNA template. However, only a low, or basal, rate of transcription is driven by the preinitiation complex alone. Other proteins known as activators and repressors, along with any associated coactivators or corepressors, are responsible for modulating transcription rate.

Source: Wikipedia)

How the pathway is wired:
- cell growth -> RNA polymerase I; RNA polymerase II; RNA polymerase III; (large ribosomal RNAs); (mRNA, snRNPs); (small stable RNAs) (POLR2A, POLR3B, POLR2K, POLR3K, POLR2B, POLR2E, POLR2C, POLR3H, POLR1E, POLR2G, POLR1B, POLR3D, POLR2I, POLR2J, POLR1A, POLR3E, POLR2H, POLR1D, POLR2F) (dashed line)
- Group object -> Group object
- Group object -> 5
- 5 is linked to 5
- TATA is linked to 3
- TATA is linked to 5
- 3 is linked to 3
- 3 is linked to 5
- 5 is linked to 3

Also drawn, without a connecting line: TFIID (ILK, TAF12, TAF13, TAF5, TAF6, AK6, TAF7); TFIIA (GTF2A2); TFIIE (GTF2E1, GTF2E2); TFIIB (GTF2B); TFIIH (CDK7, GTF2H2, ERCC3, GTF2H4, GTF2H3, ERCC2, GTF2H1, CCNH, MNAT1); TFIIF (GTF2F2); TBP

Members (41): POLR2A, POLR3B, CDK7, GTF2A2, ILK, GTF2F2, GTF2B, POLR2K, POLR3K, TAF12, GTF2H2, TBP, POLR2B, POLR2E, POLR2C, ERCC3, POLR3H, GTF2H4, TAF13, POLR1E, GTF2H3, TAF5, POLR2G, POLR1B, POLR3D, ERCC2, POLR2I, GTF2H1, POLR2J, TAF6, POLR1A, GTF2E1, CCNH, POLR3E, POLR2H, POLR1D, AK6, MNAT1, GTF2E2, POLR2F, TAF7

Diagram labels: Transcription Initiation Factors (TIFs); TATA Box binding protein; RNA pol II; TFIIA; TFIIF; TFIIE; TFIIH; Gene Regulatory Proteins; (recognize surface DNA geometry); TATA; Steps 1) TBP binds TATA box; Steps 2) Association of TIFs and RNA polymerase; Steps 3) DNA melting by association with TFIIH; Steps 4) Transcription elongation by NTPs; Steps 5) RNA elongation with CDT phosphorylation
References:
- Lee TI et al. (1998) Regulation of gene expression by TBP-associated proteins. Genes Dev. PMID 9585500
- Lemon B et al. (2000) Orchestrated response: a symphony of transcription factors for gene control. Genes Dev. PMID 11040209